Biosynthesis of unsaturated fatty acids (tetracosanoyl-CoA) (PW002404)

Organism: Saccharomyces cerevisiae S288C
Source: YMDB

Reactions of these enzymes among the pathway's metabolites
1. Palmitic acid + Adenosine triphosphate + Coenzyme A => Adenosine monophosphate + Pyrophosphate + Palmityl-CoA; enzyme: Long-chain-fatty-acid--CoA ligase 3 (FAA3), Long-chain-fatty-acid--CoA ligase 2 (FAA2)
2. stearic acid + Adenosine triphosphate + Coenzyme A <=> Adenosine monophosphate + Pyrophosphate + stearoyl-CoA; enzyme: Long-chain-fatty-acid--CoA ligase 3 (FAA3)
3. Phytosphingosine + Tetracosanoyl-CoA => hydron + Coenzyme A + N-Tetracosanoylphytosphingosine; enzyme: Ceramide synthase subunit LIP1 (LIP1)

Proteins
5-aminolevulinate synthase, mitochondrial (HEM1, YDR232W, P09950); Long-chain-fatty-acid--CoA ligase 3 (FAA3, YIL009W, P39002); Long-chain-fatty-acid--CoA ligase 2 (FAA2, YER015W, P39518); Elongation of fatty acids protein 3 (SUR4, YLR372W, P40319); Ceramide synthase subunit LIP1 (LIP1, SCY_4480, A6ZN14)

Metabolites
Coenzyme A; Palmitic acid; Adenosine monophosphate; Adenosine triphosphate; L-Serine; 3-Dehydrosphinganine; Pyrophosphate; Phytosphingosine; Palmityl-CoA; Sphinganine; NADPH; NADP; trans-octadec-2-enoyl-CoA; 3-oxooctadecanoyl-CoA; palmitoyl-CoA; malonyl-CoA; stearoyl-CoA; stearic acid; 3-oxoicosanoyl-CoA; 3-oxodocosanoyl-CoA; 3-oxotetracosanoyl-CoA; cerotic acid; hydron; water; oxygen; Tetracosanoyl-CoA; Carbon dioxide; N-Tetracosanoylphytosphingosine; (2S,3S,4R)-2-aminoicosane-1,3,4-triol; 4-Hydroxysphinganine; Eicosanoyl-CoA; Docosanoyl-CoA; (3R)-3-hydroxy-stearoyl-CoA; (3R)-3-hydroxy-arachidoyl-CoA; (2E)-eicosenoyl-CoA; (3R)-3-hydroxy-docosanoyl-CoA; trans-docos-2-enoyl-CoA; (3R)-hydroxytetracosanoyl-CoA; (2E)-lignocerenoyl-CoA